MNXR172380: [phosphatase 2A protein]-leucine-carboxy methyltransferase

Reaction: [phosphatase 2A protein]-leucine methyl ester (MNXM1099861) + S-adenosyl-L-homocysteine (MNXM1102167) = [phosphatase 2A protein]-leucine (MNXM1099862) + (S)-S-adenosyl-L-methionine (MNXM1363766)
Not balanced or not checked.
Compounds:
- [phosphatase 2A protein]-leucine methyl ester (MNXM1099861; sabiorkM:30394)
- S-adenosyl-L-homocysteine (MNXM1102167; chebi:57856), C14H20N6O5S, charge 0, SMILES NC1=NC=NC2=C1N=CN2[C@@H]1O[C@H](CSCC[C@H]([NH3+])C(=O)[O-])[C@@H](O)[C@H]1O
- [phosphatase 2A protein]-leucine (MNXM1099862; sabiorkM:30395)
- (S)-S-adenosyl-L-methionine (MNXM1363766; chebi:142094), C15H23N6O5S, charge 1, SMILES C[S@@+](CC[C@H]([NH3+])C(=O)[O-])C[C@H]1O[C@@H](N2C=NC3=C2N=CN=C3N)[C@H](O)[C@@H]1O
EC numbers: 2.1.1.233 ([phosphatase 2A protein]-leucine-carboxy methyltransferase)

The same reaction in each source database:
- SABIO-RK 14525: S-Adenosyl-L-methionine + [phosphatase 2A protein]-leucine = S-Adenosyl-L-homocysteine + [phosphatase 2A protein]-leucine methyl ester
